GPT2: innate immunity interactions
Curated in InnateDB. Organism: Homo sapiens.

APP physically associates with GPT2 (physical association). protein array, PMID 21832049